Caption: Proposed mechanistic models for the Rcs stress response. Rcs components (orange) are shown in the context of the envelope structure and biogenesis pathways. The sensory lipoprotein RcsF and the negative regulator IgaA are central to the regulation of RcsCDB phosphorelay. RcsF is exported to the OM by the Lol pathway; the Bam complex assembles RcsF with partner OMPs, leading to a partially surface-exposed topology. Red arrows represent proposed signaling events in response to stress (red stars) that are not yet fully understood. (A) Proposed model for the OM/LPS sensing by RcsF. Cell surface localization of RcsF NTD enables RcsF to monitor the integrity of the outer leaflet. Upon LPS stress (e.g., PMB treatment), the signal is transduced to the periplasmic CTD through the conformational change in the RcsF/OMP complex stimulating downstream signaling. (B) Proposed model for the Bam complex sensing function of RcsF. Envelope stress by an unknown mechanism inhibits the Bam complex function; as a result, RcsF/BamA interaction is prevented, and RcsF is accumulated in the periplasmic-facing orientation stimulating downstream signaling.
Paper: High-throughput suppressor screen demonstrates that RcsF monitors outer membrane integrity and not Bam complex function. Muralidhar Tata, et al. Proc Natl Acad Sci U S A. 2021 Aug 10;118(32):e2100369118. PMC8364173, F1
Pathway figure: High-throughput suppressor screen demonstrates that RcsF monitors outer membrane integrity and not Bam complex function
